Relations of Homo sapiens CATSPER4 in Comparative Toxicogenomics Database, through Pathway Commons

CATSPER4 is affected by 4,4'-sulfonyldiphenol [PMID 31601247]; Arsenic Trioxide [PMID 20458559]; Resveratrol [PMID 23557933]; benzo[a]pyrene [PMID 27901495]; bisphenol A [PMID 31601247]; bisphenol F [PMID 31601247]; ethylparaben [PMID 37690743]; fulvestrant [PMID 31601247].